Organism: Bacillus subtilis 168
Source: SubtiWiki

Genes in order:
1. rnpB (BSU_misc_RNA_35): RNA component of ribonuclease P (RNase P) (catalytic subunit, ribozyme)
2. ypsC (BSU_22170): 23S rRNA methyltransferase

Operon: rnpB to ypsC operon
